Reaction: 9-cis-beta-carotene + O2 = beta-ionone + 9-cis-10'-apo-beta-carotenal
Mass and charge balanced.

The same reaction in each source database:
- KEGG: 9-cis-beta-Carotene + Oxygen <=> 9-cis-10'-Apo-beta-carotenal + beta-Ionone
- MetaCyc: 9-cis-beta-carotene + dioxygen => 9-cis-10'-apo-beta-carotenal + beta-ionone
- Rhea: 9-cis-beta-carotene + O2 = 9-cis-10'-apo-beta-carotenal + beta-ionone
- ModelSEED: O2 + 9-cis-beta-carotene = beta-Ionone + 9-cis-10'-apo-beta-carotenal

Names: 9-cis-beta-carotene:O2 oxidoreductase (9',10'-cleaving); 9-cis-beta-carotene 9',10'-cleavage dioxygenase; RXN-13642.c; 9-cis-beta-carotene 9',10'-cleaving dioxygenase
EC numbers: 1.13.11.-; 1.13.11.68 (9-cis-beta-carotene 9',10'-cleaving dioxygenase)
Source identifiers: KEGG R10557, MetaCyc RXN-13642, Rhea 34399, ModelSEED rxn37740
MetaNetX MNXR113887
